MNXR121649: S-(hydroxymethyl)glutathione:NAD+ oxidoreductase

Reaction: NAD(P) (MNXM137) + S-(hydroxymethyl)glutathione (MNXM726277) = NAD(P)H (MNXM162231) + S-formylglutathione (MNXM741595)
Not balanced or not checked.
Compounds:
- NAD(P) (MNXM137; metacycM:NAD-P-OR-NOP), C21H25N7O14P2*, charge -1, SMILES [*]O[C@@H]1[C@H](O)[C@@H](COP(=O)([O-])OP(=O)([O-])OC[C@H]2O[C@@H]([N+]3=CC=CC(C(N)=O)=C3)[C@H](O)[C@@H]2O)O[C@H]1N1C=NC2=C(N)N=CN=C21
- S-(hydroxymethyl)glutathione (MNXM726277; chebi:58758), C11H18N3O7S, charge -1, SMILES [NH3+][C@@H](CCC(=O)N[C@@H](CSCO)C(=O)NCC(=O)[O-])C(=O)[O-]
- NAD(P)H (MNXM162231; metacycM:NADH-P-OR-NOP), C21H26N7O14P2*, charge -2, SMILES [*]O[C@@H]1[C@H](O)[C@@H](COP(=O)([O-])OP(=O)([O-])OC[C@H]2O[C@@H](N3C=CCC(C(N)=O)=C3)[C@H](O)[C@@H]2O)O[C@H]1N1C=NC2=C1N=CN=C2N
- S-formylglutathione (MNXM741595; chebi:57688), C11H16N3O7S, charge -1, SMILES [NH3+][C@@H](CCC(=O)N[C@@H](CSC=O)C(=O)NCC(=O)[O-])C(=O)[O-]
EC numbers: 1.1.1.284 (S-(hydroxymethyl)glutathione dehydrogenase)

The same reaction in each source database:
- MetaCyc RXN-2962: S-(hydroxymethyl)glutathione + NAD(P)+ => S-formylglutathione + NAD(P)H + H+
- ModelSEED rxn23825 (S-(hydroxymethyl)glutathione:NAD+ oxidoreductase; ADH3; FDH (incorrect); GD-FALDH; GS-FDH (incorrect); NAD- and glutathione-dependent formaldehyde dehydrogenase; NAD-dependent formaldehyde dehydrogenase; NAD-linked formaldehyde dehydrogenase (incorrect); RXN-2962.c; S-(hydroxymethyl)glutathione dehydrogenase; chi-ADH; class III alcohol dehydrogenase; formaldehyde dehydrogenase (glutathione) (incorrect); formaldehyde dehydrogenase (incorrect); formic dehydrogenase (incorrect); glutathione-dependent formaldehyde dehydrogenase (incorrect)): S-(Hydroxymethyl)glutathione + NAD-P-OR-NOP = H+ + S-Formylglutathione + NADH-P-OR-NOP
- ModelSEED rxn28269 (RXN-2962.m; ADH3; FDH (incorrect); GD-FALDH; GS-FDH (incorrect); NAD- and glutathione-dependent formaldehyde dehydrogenase; NAD-dependent formaldehyde dehydrogenase; NAD-linked formaldehyde dehydrogenase (incorrect); S-(hydroxymethyl)glutathione dehydrogenase; S-(hydroxymethyl)glutathione:NAD+ oxidoreductase; chi-ADH; class III alcohol dehydrogenase; formaldehyde dehydrogenase (glutathione) (incorrect); formaldehyde dehydrogenase (incorrect); formic dehydrogenase (incorrect); glutathione-dependent formaldehyde dehydrogenase (incorrect)): S-(Hydroxymethyl)glutathione + NAD-P-OR-NOP = H+ + S-Formylglutathione + NADH-P-OR-NOP
